oxamate amidohydrolase
Rhea reaction RHEA:51512

Enzyme classification: EC 3.5.1.126, oxamate amidohydrolase
Equation: oxamate + H2O = oxalate + NH4(+)
Participants:
- oxamate: CHEBI:58363; formula C2H2NO3, charge -1; SMILES NC(=O)C(=O)[O-]
- H2O [water]: CHEBI:15377; formula H2O, charge 0; SMILES O
- oxalate [oxalate(2−)]: CHEBI:30623; formula C2O4, charge -2; SMILES O=C([O-])C(=O)[O-]
- NH4(+) [ammonium]: CHEBI:28938; formula H4N, charge 1; SMILES [NH4+]
Reaction SMILES (left to right): NC(=O)C(=O)[O-].[H]O[H]>>O=C([O-])C(=O)[O-].[H][N+]([H])([H])[H]
Status: approved, chemically balanced.
Cross-references: KEGG R11617; MetaCyc RXN-9509

Enzymes curated in Swiss-Prot (1 proteins, 1 organisms):
- Klebsiella pneumoniae subsp. pneumoniae (strain ATCC 700721 / MGH 78578): hpxW, Oxamate amidohydrolase proenzyme (A6T9C8; experimental; PMID:27303801)

Literature: PMID:27303801
